estrone benzoate
Sus scrofa, Comparative Toxicogenomics Database, MeSH C024552

Estrone benzoate results in decreased expression of mRNA:
- FGF2 (PMID 15120423)

Estrone benzoate results in decreased expression of mRNA alternative form:
- FGFR2 (PMID 15120423)

Interactions in context:
- Progesterone inhibits the reaction [estrone benzoate results in decreased expression of FGF2 mRNA] (PMID 15120423)
- estrone benzoate inhibits the reaction [Progesterone results in decreased expression of FGFR1 mRNA alternative form] (PMID 15120423)
